SLC6A6+GAD1
Organism: Homo sapiens

Receptors in cell-cell communication lists:
1. GABBR1 (Gamma-aminobutyric acid type B receptor subunit 1): listed by CellChatDB v2; GABA-B signalling; non-protein signaling; PMID 32871173, 30541966
2. GABBR2 (Gamma-aminobutyric acid type B receptor subunit 2): listed by CellChatDB v2; GABA-B signalling; non-protein signaling; PMID 32871173, 30541966
3. GABRA1+GABRB2: listed by CellChatDB v2; GABA-A signalling; non-protein signaling; PMID 34417930, 23038269
4. GABRA1+GABRB2+GABRD: listed by CellChatDB v2; GABA-A signalling; non-protein signaling; PMID 34417930, 23038269
5. GABRA1+GABRB2+GABRG2: listed by CellChatDB v2; GABA-A signalling; non-protein signaling; PMID 34417930, 23038269
6. GABRA1+GABRB3: listed by CellChatDB v2; GABA-A signalling; non-protein signaling; PMID 34417930, 23038269
7. GABRA1+GABRB3+GABRG2: listed by CellChatDB v2; GABA-A signalling; non-protein signaling; PMID 34417930, 23038269
8. GABRA2+GABRB3+GABRG2: listed by CellChatDB v2; GABA-A signalling; non-protein signaling; PMID 34417930, 23038269
9. GABRA3+GABRB3+GABRE: listed by CellChatDB v2; GABA-A signalling; non-protein signaling; PMID 34417930, 23038269
10. GABRA3+GABRB3+GABRG2: listed by CellChatDB v2; GABA-A signalling; non-protein signaling; PMID 34417930, 23038269
11. GABRA3+GABRB3+GABRQ: listed by CellChatDB v2; GABA-A signalling; non-protein signaling; PMID 34417930, 23038269
12. GABRA4+GABRB2+GABRD: listed by CellChatDB v2; GABA-A signalling; non-protein signaling; PMID 34417930, 23038269
13. GABRA4+GABRB3+GABRD: listed by CellChatDB v2; GABA-A signalling; non-protein signaling; PMID 34417930, 23038269
14. GABRA4+GABRB3+GABRG2: listed by CellChatDB v2; GABA-A signalling; non-protein signaling; PMID 34417930, 23038269
15. GABRA5+GABRB3+GABRG2: listed by CellChatDB v2; GABA-A signalling; non-protein signaling; PMID 34417930, 23038269
16. GABRA6+GABRB3+GABRD: listed by CellChatDB v2; GABA-A signalling; non-protein signaling; PMID 34417930, 23038269
17. GABRA6+GABRB3+GABRG2: listed by CellChatDB v2; GABA-A signalling; non-protein signaling; PMID 34417930, 23038269